Organism: Rhizobium rhizogenes (strain K84 / ATCC BAA-868) (Agrobacterium radiobacter)

Sub-pathway: AMP from ADP
Step 1 of 1: Adenylate kinase, gene adk (Arad_2002), UniProt B9JDU9, EC 2.7.4.3
  AMP + ATP = 2 ADP [RHEA:12973]
  Location: Cytoplasm
  Evidence for the pathway: by sequence model

Pathway: AMP biosynthesis via salvage pathway (purine metabolism) in Rhizobium rhizogenes (strain K84 / ATCC BAA-868) (Agrobacterium radiobacter).
